Operon: rcnR
Organism: Escherichia coli K-12 MG1655
Source: RegulonDB 14.5
Location: 2185524-2185796, reverse strand
Promoter sequences: the transcription start is the capital letter

Genes in order:
1. rcnR (b2105): DNA-binding transcriptional repressor RcnR

Transcription units:
- rcnR, from promoter rcnRp (sigma70), start -107 from rcnR, sequence aagaaccaggcgtttccttgctgaagaagagttgtaaattcggtcatgataataattcttAgtattaattcggcaatctga; repressed by RcnR. Weak evidence, PMID 16956381, 21040754, 19703465.
